Organism: Mus musculus
Source: CORUM
Cell line: Bmp-responsive P19 cells
Purification: anti bait coimmunoprecipitation
Reference: PMID 14633973

Subunits (2):
- Ecsit (ECSIT signalling integrator): Evolutionarily conserved signaling intermediate in Toll pathway, mitochondrial
- Smad4 (SMAD family member 4): Mothers against decapentaplegic homolog 4

Complex: Ecsit complex (Ecsit2, Smad4), Bmp4 treated or untreated
Ecsit is a cytosolic adaptor protein essential for inflammatory response and embryonic development via the Toll-like and BMP (bone morphogenetic protein) signal transduction pathways, respectively. The authors focused on Ecsit isoform 2 because it is the only Ecsit isoform expressed in P19 cells. Ecsit2 could be coprecipitated with Smad4 from both treated and untreated cells, while Smad1 coprecipitated with Ecsit2 only after Bmp4 treatment.
Functions: BMP signaling pathway
